Organism: Paracoccus denitrificans

Member: Amicyanin, gene mauC, UniProt P22364
  Cofactors: Cu cation
  Location: Periplasm
  Function: Primary acceptor of electrons from methylamine dehydrogenase. Passes those electrons on either a soluble cytochrome c or to pseudoazurin.
Member: Methylamine utilization protein MauD, gene mauD, UniProt P29895
  Location: Membrane; Single-pass membrane protein
  Function: May be specifically involved in the processing, transport, and/or maturation of the MADH beta-subunit.
Member: Methylamine utilization protein MauE, gene mauE, UniProt P29896
  Location: Cell membrane; Multi-pass membrane protein
  Function: May be specifically involved in the processing, transport, and/or maturation of the MADH beta-subunit.
Member: Methylamine utilization protein MauF, gene mauF, UniProt P29897
  Location: Cell membrane; Multi-pass membrane protein
Member: Methylamine utilization protein MauJ, gene mauJ, UniProt P22566

Sub-pathway: formaldehyde from methylamine
Step 1 of 1: Methylamine dehydrogenase light chain, gene mauA, UniProt P22619, EC 1.4.9.1
  2 oxidized [amicyanin] + methylamine + H2O = 2 reduced [amicyanin] + formaldehyde + NH4(+) + 2 H(+) [RHEA:30207]
  Cofactors: tryptophan tryptophylquinone residue
  Location: Periplasm

Pathway: methylamine degradation (one-carbon metabolism) in Paracoccus denitrificans.
